Defb14 (MGI:MGI:2675345)
Organism: Mus musculus
Type: Gene Ontology causal activity model

Annotated activities:
- Defb14 has chemoattractant activity; occurs in peritoneal cavity [PMID 18167348]
- Defb14 acts causally upstream of or within defense response to bacterium [PMID 21115716]
- Defb14 acts causally upstream of or within cell chemotaxis [PMID 18167348]
Other statements:
- Defb14 (located in extracellular region) [PMID 21115716]